# homeobox protein DLX5
KEGG ortholog K18489
Symbol: DLX5

Pathways:
* Signaling pathways regulating pluripotency of stem cells (map04550)

Diseases:
* Split-hand/foot malformation (H00471)

Functional classification:
* KEGG Orthology (KO) > Brite Hierarchies > Protein families: genetic information processing > Transcription factors
* Transcription factors > Eukaryotic type > Helix-turn-helix > Homeo domain ANTP: NKL

Genes in model organisms:
* Homo sapiens (human): DLX5
* Mus musculus (house mouse): Dlx5
* Caenorhabditis elegans (nematode): ceh-43
* Rattus norvegicus (rat): Dlx5
* Danio rerio (zebrafish): dlx5a

References:
* Simeone A et al. Cloning and characterization of two members of the vertebrate Dlx gene family. Proc Natl Acad Sci U S A 91:2250-4 (1994) PMID:7907794
